Organism: Neisseria meningitidis serogroup A / serotype 4A (strain DSM 15465 / Z2491)

Member: Lacto-N-neotetraose biosynthesis glycosyltransferase LgtB, gene lgtB (NMA0525), UniProt P57033, EC 2.-.-.-
  Function: Adds the second galactose to the lacto-N-tetraose chain in lipooligosaccharide (LOS).
Member: N-acetyllactosaminide alpha-2,3-sialyltransferase, gene lst (NMA1118), UniProt Q9JUV5, EC 2.4.3.6
  a beta-D-galactosyl-(1->4)-N-acetyl-beta-D-glucosaminyl derivative + CMP-N-acetyl-beta-neuraminate = an N-acetyl-alpha-neuraminyl-(2->3)-beta-D-galactosyl-(1->4)-N-acetyl-beta-D-glucosaminyl derivative + CMP + H(+) [RHEA:52316]
  Location: Cell outer membrane; Peripheral membrane protein; Extracellular side
  Function: Catalyzes the transfer of sialic acid from the substrate CMP-N-acetylneuraminate to the terminal galactose residue of the lacto-N-neotetraose branch of surface lipooligosaccharide (LOS), forming an alpha-2,3-sialyl linkage. Thus, functions in the sialylation of LOS, which plays a role in the evasion of the host immune response by protecting N.meningitidis from complement-mediated serum killing and from phagocytic killing by neutrophils.
  Evidence for the pathway: by similarity

Pathway: lipooligosaccharide biosynthesis (bacterial outer membrane biogenesis) in Neisseria meningitidis serogroup A / serotype 4A (strain DSM 15465 / Z2491).
